Pathway figure: B3/KRAS/RalB/NFkB pathway mediates EGFR-targeted therapy resistance
Paper: Role of Integrins in Resistance to Therapies Targeting Growth Factor Receptors in Cancer. Elisabete Cruz da Silva, et al. Cancers (Basel). 2019 May;11(5):692. PMC6562376, Figure 3
Candidate Homo sapiens genes, from OCR of the figure and alias matching: EGF, EGFR, KRAS, RALB

Caption: β3/KRAS/RalB/NFkB pathway mediates EGFR-targeted therapy resistance. In EGFR TKI-treated tumors, cells overexpressing αvβ3 integrin are selected, leading to a resistant tumor. By binding to oligosaccharide moieties of β3 integrin, galectin-3 promotes integrin/KRAS interaction independently of integrin-mediated adhesion to ECM proteins. KRAS activates the downstream RalB/NFkB pathway that leads to therapy resistance by promoting a stem cell-like phenotype (adapted from []).
